Organism: Escherichia coli K-12 MG1655
EC: 4.2.1.126
General function: Involved in carbon-oxygen lyase activity
Specific function: Specifically catalyzes the cleavage of the D-lactyl ether substituent of MurNAc 6-phosphate, producing GlcNAc 6- phosphate and D-lactate. Is required for growth on MurNAc as the sole source of carbon and energy. Together with AnmK, is also required for the utilization of anhydro-N-acetylmuramic acid (anhMurNAc) either imported from the medium or derived from its own cell wall murein, and thus plays a role in cell wall recycling

## Pathways
1,6-anhydro-N-acetylmuramic acid recycling (PW002064); Amino sugar and nucleotide sugar metabolism I (PW000886); Amino sugar and nucleotide sugar metabolism II (PW000887); Amino sugar and nucleotide sugar metabolism III (PW000895); Amino sugar and nucleotide sugar metabolism (ec00520)

## Metabolites
D-Lactic acid; MurNAc-6-P; N-Acetyl-D-Glucosamine 6-Phosphate; N-Acetylglucosamine 6-phosphate; N-Acetylmuramate 6-phosphate; N-Acetylmuramic acid 6-phosphate; Water

## Gene Ontology
Function: binding; carbohydrate binding; carbon-oxygen lyase activity; catalytic activity; lyase activity; sugar binding
Process: alcohol metabolic process; amino sugar catabolic process; amino sugar metabolic process; carbohydrate metabolic process; metabolic process; monosaccharide metabolic process; primary metabolic process; small molecule metabolic process

## References
PMID 9278503, PMID 10493123, PMID 18837509, PMID 16738553, PMID 15983044, PMID 18723630, PMID 16452451, PMID 9205837

Protein: N-acetylmuramic acid 6-phosphate etherase (murQ, b2428, UniProt P76535); also called MurNAc-6-P etherase, N-acetylmuramic acid 6-phosphate hydrolase, N-acetylmuramic acid 6-phosphate lyase